E2F3 (Homo sapiens): relations recorded in Comparative Toxicogenomics Database
Gene-to-gene relations here were derived automatically, often by joining two papers through a shared chemical. They need not mean that one gene acts on the other.

E2F3 controls expression of H2AX [PMID 26921499]; RRM2 [PMID 15014447, 26921499]; RRM2B [PMID 26921499].
E2F3 has its expression controlled by ATR [PMID 26921499]; CHEK1 [PMID 26921499]; CYP3A4 [PMID 33884520]; EGF [PMID 24758408]; PIK3CA [PMID 20453058].
E2F3 has its state changed by CYP2A6 [PMID 16862215]; NFYB [PMID 26921499].
E2F3 is affected by (S)-naringenin [PMID 36235125]; 17beta-estradiol [PMID 20106945, 24481588, 24758408, 25210133, 28880708, 31614463]; 2,2',4,4'-Tetrabromodiphenyl ether [PMID 26988655]; 2-palmitoylglycerol [PMID 37199045]; 4,4'-sulfonyldiphenol [PMID 31601247]; Arsenic [PMID 11134558, 32525701]; Arsenic Trioxide [PMID 20862710]; Butylparaben [PMID 24481588]; Copper [PMID 30911355]; GW 3965 [PMID 31437187]; Glyphosate [PMID 31295307]; N-methyl-N'-nitro-N-nitrosoguanidine [PMID 26921499]; Nicotine [PMID 16862215]; Resveratrol [PMID 23954321]; acrolein [PMID 32699268]; alpha-pinene [PMID 32699268]; aristolochic acid A [PMID 33212167]; benzo[a]pyrene [PMID 32234424]; benzo[a]pyrene diol epoxide I [PMID 19150397]; bisphenol A [PMID 21277958, 36235125, 36982678]; chelator [PMID 30911355]; cisplatin [PMID 21603599]; cyclosporin A [PMID 20106945, 25562108]; dioxygen [PMID 17914565]; disodium selenite [PMID 18175754].
E2F3 is affected by doxorubicin [PMID 29803840]; eugenol [PMID 15574415]; formaldehyde [PMID 20655997, 23649840]; geldanamycin [PMID 26705709]; indometacin [PMID 16984733]; kojic acid [PMID 16595896]; leptomycin B [PMID 20803015]; menadione [PMID 20044591]; methotrexate [PMID 24449571]; methylparaben [PMID 24481588]; motexafin gadolinium [PMID 16357179]; nickel atom [PMID 24768652]; ochratoxin A [PMID 30763683]; ozone [PMID 32699268]; paracetamol [PMID 26690555]; pesticide [PMID 28396702]; phenylmercury acetate [PMID 26272509]; propylparaben [PMID 24481588]; quercetin [PMID 14715546, 36982678]; reactive oxygen species [PMID 25800948]; ritonavir [PMID 19386116]; silver(1+) nitrate [PMID 22831968]; sodium arsenite [PMID 12760830, 28880708]; sulforaphane [PMID 31838189]; temozolomide [PMID 31758290].
E2F3 is affected by testosterone enanthate [PMID 17440010]; trichostatin A [PMID 28542535]; valproic acid [PMID 23179753, 25979313]; volatile organic compound [PMID 32699268]; zinc acetate [PMID 16357179].
E2F3 is in a complex with CDC25A; CDC6; RRM2.